A compound

## Properties
- Formula: C10H10N2O2
- Exact mass: 190.0742
- Mol weight: 190.20

## Reactions
- this compound + 2-Methyl-3-n-amyl-pyrrole + ATP <=> Prodigiosin + ADP + Orthophosphate (R11662)
- 4-Hydroxy-2,2'-bipyrrole-5-carbaldehyde + S-Adenosyl-L-methionine <=> this compound + S-Adenosyl-L-homocysteine (R11670, EC 2.1.1.-)
- this compound + 2-Undecylpyrrole + ATP <=> Undecylprodigiosin + ADP + Orthophosphate (R11673)

## Pathways
- Prodigiosin biosynthesis (map00333)
- Metabolic pathways (map01100)
- Biosynthesis of secondary metabolites (map01110)

## Modules
- Prodigiosin biosynthesis, L-proline => prodigiosin (M00837)
- Undecylprodigiosin biosynthesis, L-proline => undecylprodigiosin (M00838)

This compound is 4-Methoxy-2,2'-bipyrrole-5-carbaldehyde.
KEGG compound C21570
Also called: 4-Methoxy-2,2'-bipyrrole-5-carboxaldehyde

## Cross-references
- CAS: 10476-41-2
- PubChem: 340076551
- ChEBI: 181942
